Organism: Homo sapiens
Source: OmniPath curated lncRNA targets

Targets, direction not stated (13):
- PPARG (peroxisome proliferator activated receptor gamma): LncRNADisease; PMID 21152033
- CCL20 (C-C motif chemokine ligand 20): LncRNADisease; PMID 20219889
- TBL1X (transducin beta like 1 X-linked): LncRNADisease; PMID 20219889
- TMEM65 (transmembrane protein 65): LncRNADisease; PMID 20219889
- SRC (SRC proto-oncogene, non-receptor tyrosine kinase): LncRNADisease; PMID 20573714
- CTCF (CCCTC-binding factor): LncRNADisease; PMID 20966046, 21496640
- TGFB2 (transforming growth factor beta 2): LncRNADisease; PMID 20219889
- DDX5 (DEAD-box helicase 5): LncRNADisease; PMID 21496640
- TMPRSS2 (transmembrane serine protease 2): LncRNADisease; PMID 20219889
- DIO2 (iodothyronine deiodinase 2): LncRNADisease; PMID 20219889
- SLC2A3 (solute carrier family 2 member 3): LncRNADisease; PMID 20219889
- NCOA1 (nuclear receptor coactivator 1): LncRNADisease; PMID 20573714
- SLC2A12 (solute carrier family 2 member 12): LncRNADisease; PMID 20219889

lncRNA: SRA1 (steroid receptor RNA activator 1)
